EC 3.1.1.8: cholinesterase (BRENDA) (part 24 of 26)
Reaction: an acylcholine + H2O = choline + a carboxylate

Cloning:
- C-terminally truncated human enzyme (BChE) is genetically fused to the N-terminal of the Fc portion of wild-type human IgG (Fc(WT)) by overlapping extension PCR, cloned and ligated to the pCMV-MCS expression vector and expressed in CHO-S cells; Homo sapiens [Kim 2018]
- Djche1 and Djche2, sequence comparisons; Dugesia japonica [Hagstrom 2018]
- expressed in Baculovirus-infected cabbage looper larvae and COS-7 cells; Homo sapiens [Platteborze 2000]
- expressed in CHO cells; Rattus norvegicus, Homo sapiens [Boeck 2002, Altamirano 2000]
- expressed in CHO-K1 cells; Homo sapiens [Nachon 2013, Masson 2012]
- expression in COS-7 monkey cells; Branchiostoma floridae [McClellan 1998]
- expression of a A328W/Y332A mutant BChE with improved cocaine hydrolase activity in transgenic Nicotiana benthamiana plants; Homo sapiens [Geyer 2008]
- expression of full-length enzyme in CHO or HEK-293 cells, overview; Homo sapiens [Ngamelue 2007]
- expression of the recombinant human BChE in the milk of transgenic goats; Homo sapiens [Podoly 2008]
- expression of wild-type and mutant enzymes in CHO-K1 cells; Homo sapiens [Masson 2007]
- gene BCHE located at chromosome 3q26.1-q26.2, DNA and amino acid sequence determination and analysis, genotyping in Brasilian population and polymorpshisms, expression of mutants in HEK-293T cells and CHO cells, overview; Homo sapiens [Mikami 2008]
- gene BCHE, recombinant expression of human butyrylcholinesterase in Nicotiana benthamiana using the Agrobacterium tumefaciens-mediated transfection method, sequence comparison to human native wild-type enzyme; Homo sapiens [Alkanaimsh 2019]
- gene organization and evolution of cholinesterases; Homo sapiens [Massoulie 2008]
- K variant of gene BCHE, relationship between BCHE genotype and butyrylcholinesterase activity in autopsy brain tissue, BuChE activity in temporal cortex is 37% higher in K homozygotes than in wild-type homozygotes, overview; Homo sapiens [Tasker 2008]
- monomeric enzyme, lacking four out of nine N-glycosylation sites and the C-terminal oligomerization domain, expressed in CHO cells; Homo sapiens [Nachon 2002]
- mutant GG117H is expressed in CHO cells; Homo sapiens [Nachon 2011]
- recombinant expression of the enzyme in C57BL/6 mice; Homo sapiens [Pope 2015]
- recombinant expression of truncated human enzyme in stably transfected CHO-K1 cells, the recombinant enzyme is secreted; Homo sapiens [Lockridge 2018]
- recombinant expression of wild-type enzyme BChE containing the 28-residue signal peptide and mutant enzymes in CHO cells; Bos taurus [Dafferner 2017]
- wild type and mutant enzymes are expressed in HEK-293T/17 cells; Homo sapiens [Xue 2011]

Purification:
- 260fold; Rattus norvegicus [Yildiz 2004]
- 6600fold; Homo sapiens [Cengiz 2002]
- active recombinant enzyme rrBChE from rice cells to 95% purity by tangential flow ultrafiltration, anion exchange chromatography, and Hupresin affinity chromatography; Oryza sativa [Corbin 2018]
- ammonium sulfate precipitation and Sephadex G25 gel filtration; Palaemon serratus [Frasco 2010]
- atypical and typical enzyme; Homo sapiens [Lockridge 1978]
- monomeric butyrylcholinesterase I and II; Oryctolagus cuniculus [Rush 1980]
- native enzyme BChE from defatted milk by procainamide affinity chromatography and ultrafiltration, reduced and denatured PoBChE purified by hupresin affinity chromatography; Sus scrofa [Saxena 2018]
- native enzyme BChE from serum by ultrafiltration and immunoaffinity chromatography, recombinant wild-type and mutant enzymes by anion exchange chromatography from CHO cells; Bos taurus [Dafferner 2017]
- native enzyme by a single step procainamide affinity chromatography purification; Homo sapiens [Li 2008]
- native enzyme from outdated plasma or Cohn Fraction IV-4, large scale, method development, optimization, and evaluation, involving procainamide adsorption chromatography, dialysis, and anion exchange chromatography to 95% purity to homogeneity; Homo sapiens [Saxena 2008]
- native enzyme is purified from Cohn fraction IV-4 paste; Homo sapiens [Saxena 2018]
- partial; Ovis aries [Cokugras 1993]
- partial, 2 yolk, 2 liver and 1 blood plasma enzyme; Gallus gallus [Saeed 1980]
- procainamide gel; Equus caballus [Ralston 1983]
- QFF resin anion-exchange chromatography and Hypatite C column chromatography; Homo sapiens [Xue 2011]
- recombinant C-terminally truncated enzyme BChE from CHO-S cells by affinity chromatography; Homo sapiens [Kim 2018]
- recombinant enzyme from C57BL/6 mice serum by dialysis, anion exchange chromatography, desalting gel filtration, and procainamide affinity chromatography, followed by ultrafiltration; Homo sapiens [Pope 2015]
- recombinant extracellular truncated human enzyme from CHO-K1 cell culture medium by Hupresin affinity chromatography, elution is best with 0.1M tetramethylammonium bromide in 20mM TrisCl, pH 7.5, followed by dialysis and ultrafiltration, to homogeneity. Loss of 24% during the dialysis and concentration steps; Homo sapiens [Lockridge 2018]
- recombinant full-length enzyme from CHO cells; Homo sapiens [Ngamelue 2007]
- recombinant human BChE from the milk of transgenic goats to homogeneity; Homo sapiens [Podoly 2008]
- recombinant human enzyme from Nicotiana benthamiana by tangential flow ultrafiltration, anion exchange chromatography, and tacrine-huperzine A hybrid (Hupresin) affinity chromatography, method optimization and evaluation, comparison to procainamide affinity chromatography purification method. Citrate buffer at pH 4.0 is selected to minimize extraction of host plant proteins and shows a 4.5fold enhancement in rBChE specific activity compared to Tris buffer, pH 8.0. Anion exchange chromatography increases the purity of rBChE by 70% by removing major host plant protein impurities. The rBChE is then adsorbed to Hupresin® and purified to homogeneity and over 95% purity for an overall process yield of 34%. The purification process represents a 3fold higher product yield over the established process; Homo sapiens [Alkanaimsh 2019]
- recombinant wild-type and mutant enzymes from CHO-K1 cells by anion exchange and affinity chromatography; Homo sapiens [Masson 2007]
- separation from acetylcholine esterase; Homo sapiens [Garcia-Ayllon 2001]
- VX-inhibited BChE adducts from human plasma by the procainamide affinity gel method or the immunomagnetic separation (IMS) method. The purification efficiency of IMS is 5fold greater than that of the procainamide affinity gel method because the antibody conjugate with protein G magnetic beads ensures highly selective capture and high recovery of VX-inhibited BChE from plasma, overview; Homo sapiens [Lee 2018]

Application:
- human serum butyrylcholinesterase is the most viable candidate for the prophylactic treatment of organophosphate poisoning; Homo sapiens [Saxena 2008]
- analysis (covalent coupling of the enzyme to a copolymerisate of maleinic anhydride and butanedioldivinylether provides the possibility to yield stable enzyme preparations); Equus caballus [Alsen 1975]
- analysis (enzyme in immobilized forms has a potential application in environmental, water and air, pollution control as a functional part of monitoring system); Equus caballus [Kovacs 1982]
- biotechnology (ChE activity from Palaemon serratus eyes seems to be a reliable and sensitive biomarker for organophosphate insecticides even when organisms are simultaneously exposed to mercury); Palaemon serratus [Frasco 2008]
- diagnostics (BuChE is a possible marker for Alzheimer's disease); Homo sapiens [Stojanov 2009]
- diagnostics (O-ethyl S-2-diisopropylaminoethyl methyl phosphonothiolate (VX) forms phosphorylated adducts with enzyme BChE, inhibiting the enzyme. This adduct in human plasma can serve as a biomarker of exposure to nerve agents. Purification efficiency between the procainamide affinity gel method and immunomagnetic separation (IMS) for the nerve agent adduct of BChE in plasma is evaluated, the sample preparation is optimized by purifying BChE to measure biomarkers of human exposure to organophosphorus nerve agents. The purification efficiency of IMS is 5fold greater than that of the procainamide affinity gel method because the antibody conjugate with protein G magnetic beads ensures highly selective capture and high recovery of VX-inhibited BChE from plasma); Homo sapiens [Lee 2018]
- diagnostics (butyrylcholinesterase activity is a sensitive and specific biomarker of Alzheimers disease (AD), BChE-associated amyloid-beta plaques has the potential as an improved AD biomarker. The predictive value of BChE as a biomarker for AD facilitates timely disease diagnosis and management); Homo sapiens [Macdonald 2017]
- drug development (acetylcholinesterase, butyrylcholinesterase and beta-amyloid are the predominant biological targets in the search for anti-Alzheimer's agents); Equus caballus [Wieckowska 2015]
- drug development (enzyme BChE is a promising drug target in advanced Alzheimer's disease. (+/-)-N-((1-(2,3-dihydro-1H-inden-2-yl)piperidin-3-yl)methyl)-N-(2-(dimethylamino)ethyl)-2-naphthamide is thus a promising advanced lead compound for the development of drugs for alleviating symptoms of cholinergic hypofunction in patients with advanced Alzheimer's disease); Homo sapiens [Kosak 2018]
- environmental protection (the enzyme may be employed as a biological indicator for assessing pesticide contamination); Potamopyrgus antipodarum [Gagnaire 2008]
- medicine (analysis of lung carcinoma cells and their adjacent tissues for enzyme activity. Both cholinesterase EC 3.1.1.7 and EC 3.1.1.8 activity drop in adenocarcinoma and in squamous cell carcinoma); Homo sapiens [Martinez-Moreno 2006]
- medicine (both pyridostigmine and pralidoxime significally decrease organophosphate induced mortality of a LD75 dose of paraoxon by inhibition of enzyme. Decrease in mortality when using both pyridostigmine and pralidoxime together is less than that achieved with their single use); Rattus norvegicus [Petroianu 2006]
- medicine (butyrylcholinesterase activity may serve as marker to predict the development of type 2 diabetes and or metabolic syndrome); Homo sapiens [Umar 2010]
- medicine (enzyme exogenously administered as a bioscavenger in Mus musculus. Enzyme activity reached peak levels in circulation at 10 and 24 h following i.p. and i.m. injections. Enzyme does not exhibit any toxicity. Analysis of oharmakokinetic parameters); Homo sapiens [Saxena 2005]
- medicine (the efficient downstream processing scheme and functionality of regulated transgenic enzyme rrBChE confirm its promise as a cost-effective alternative to human BChE for prophylactic and therapeutic use); Oryza sativa [Corbin 2018]
- medicine (therapeutic effects of BChE on cocaine toxicity and organophosphorus agent poisoning, in order to be therapeutically useful, BChE must have a long circulatory residence time or associate as tetramers, full-length recombinant BChE produced for therapeutical use); Homo sapiens [Ngamelue 2007]
- pharmacology (effective use of exogenous human BChE as a bioscavenger for organophosphorus toxicants, e.g. paraoxon. Paraoxon elicites near complete inhibition of liver carboxylesterase at 40 nM); Homo sapiens [Pope 2015]

Names used:
- cf. EC 3.1.1.7; Eisenia andrei, Dugesia japonica, Todarodes pacificus, Berryteuthis magister [Caselli 2006b, Hagstrom 2017, Hagstrom 2018, Rozengart 2017]
- cf. EC 3.5.1.13; Homo sapiens [Darvesh 2006]
- acyl choline acylhydrolase; Homo sapiens [Ahmed 2008]
- acylcholine acyl-hydrolase; Equus caballus, Gallus gallus, Anas platyrhynchos, Anser sp., Pavo sp., pheasant, Homo sapiens [Main 1972, Lee 1973, Main 1974, Saeed 1980, Kovacs 1982, Järv 1982, Masson 1988]
- Acylcholine acylhydrolase; Lumbriculus variegatus, Todarodes pacificus, Berryteuthis magister [Chuiko 2011, Rozengart 2017]
- atypical cholinesterase; Lumbriculus variegatus [Chuiko 2011]
- BChE; Felis catus, Sus scrofa, Gallus gallus, Platyrrhini, Homo sapiens, Equus caballus, Berryteuthis magister, Pseudopleuronectes yokohamae, Mus musculus, Parophrys vetulus, Pleuronichthys verticalis, Rattus norvegicus, Drosophila melanogaster, Oryctolagus cuniculus, Columba livia, Nippostrongylus brasiliensis, Todarodes pacificus, Musca domestica, Helicoverpa armigera, Triatoma infestans, Locusta migratoria migratorioides, Schizaphis graminum, Acyrthosiphon pisum, Neogale vison, Delia floralis, Delia antiqua, Coccinella septempunctata, Berryteuthis anonychus, Gonatus kamtschaticus, Eogonatus tinro, Gonatopsis borealis, Anguilla anguilla, Chironomus riparius, Oryza sativa, Gambusia yucatana, Bos taurus, Sparus aurata, Canis lupus familiaris [Ecobichon 1974, Chemnitius 1992, Treskatis 1992, Bhanumathy 1998, Ngamelue 2007, Montenegro 2008, Boopathy 2007, Rozengart 2007, Jung 2007, Groner 2007, Bartling 2007, Zdrazilova 2006, Chiou 2008, Bosak 2008, Bromberg 2008, Decker 2008, Sperling 2008, Massoulie 2008, Calic 2008, Geyer 2008, Gao 2008, Grigoryan 2008b, Loizzo 2008, Rodriguez-Fuentes 2008, Belluti 2008]
- BChE; further papers [Jia 2008, Liang 2009, Ahmad 2008, Al-Aboudi 2008, Rozengart 2008, Podoly 2008, Mikami 2008, Saxena 2008, Kolarich 2008, Worek 2008, Orhan 2008a, Orhan 2008b, Orhan 2008c, Debord 2009, Jung 2009, Jung 2010, Musilek 2010, Dillon 2010, Katalinic 2010, Menichini 2009, Orhan 2009, Shenouda 2009, Nachon 2011, Schulze 2010, Yu 2010]

References:
[Ecobichon 1974] Ecobichon, D.J. Characterization of the esterases of feline serum (1974), Can. J. Biochem., 52, 1073-1078.
[Main 1972] Main, A.R.; Tarkan, E.; Aull, J.L.; Soucie, W.G. Purification of horse serum cholinesterase by preparative polyacrylamide gel electrophoresis (1972), J. Biol. Chem., 247, 566-571.
[Lee 1973] Lee, J.C.; Harpst, J.A. Physical properties and subunit structure of butyrylcholinesterase from horse serum (1973), Biochemistry, 12, 1622-1630.
[Main 1974] Main, A.R.; Soucie, W.G.; Buxton, I.L.; Arinc, E. The purification of cholinesterase from horse serum (1974), Biochem. J., 143, 733-744.
[Alsen 1975] Alsen, C.; Bertram, U.; Gersteuer, T.; Ohnesorge, F.K. Studies on acetylcholinesterase and cholinesterase covalently bound to polymaleinic anhydride (1975), Biochim. Biophys. Acta, 377, 297-302.
[Lockridge 1978] Lockridge, O.; La Du, B.N. Comparison of atypical and usual human serum cholinesterase (1978), J. Biol. Chem., 253, 361-366.
[Saeed 1980] Saeed, A.; De Boeck, St.; Debruyne, I.; Wouters, J.; Stockx, J. Hen's egg yolk cholinesterase (1980), Biochim. Biophys. Acta, 614, 389-399.
[Rush 1980] Rush, R.S.; Main, A.R.; Miller, S.K.; Kilpatrick, B.F. Resolution and purification of two monomeric butyrylcholinesterases from rabbit liver (1980), J. Biol. Chem., 255, 7155-7160.
[Kovacs 1982] Kovacs, K.; Szajani, B.; Boross, L. Preparation and properties of a novel immobilized cholinesterase (1982), J. Appl. Biochem., 4, 11-18.
[Järv 1982] Järv, J.; Speek, M. Reversible inhibition of butyrylcholinesterase with aromatic hydrocarbons (1982), Biochim. Biophys. Acta, 706, 174-178.
[Ralston 1983] Ralston, J.S.; Main, A.R.; Kilpatrick, B.F.; Chasson, A.L. Use of procainamide gels in the purification of human and horse serum cholinesterases (1983), Biochem. J., 211, 243-250.
[Masson 1988] Masson, P.; Laurentie, M. Stability of butyrylcholinesterase: thermal inactivation in water and deuterium oxide (1988), Biochim. Biophys. Acta, 957, 111-121.
[Chemnitius 1992] Chemnitius, J.M.; Chemnitius, G.C.; Haselmeyer, K.H.; Kreuzer, H.; Zech, R. Cholinesterases of heart muscle (1992), Biochem. Pharmacol., 43, 823-829.
[Treskatis 1992] Treskatis, S.; Ebert, C.; Layer, P.G. Butyrylcholinesterase from chicken brain is smaller than that from serum: its purification, glycosylation, and membrane association (1992), J. Neurochem., 58, 2236-2247.
[Cokugras 1993] Cokugras, A.N.; Tezcan, F. Sheep brain pseudocholinesterase: inhibition kinetics of the partially purified enzyme by some substrate analogues (1993), Chem. Biol. Interact., 87, 259-264.
[McClellan 1998] McClellan, J.S.; Coblentz, W.B.; Sapp, M.; Rulewicz, G.; Gains, D.I.; Hawkins, A.; Ozment, C.; Bearden, A.; Merritt, S.; Cunningham, J.; Palmer, E.; Contractor, A.; Pezzementi, L. cDNA cloning, in vitro expression, and biochemical characterization of cholinesterase 1 and cholinesterase 2 from amphioxus. Comparison with cholinesterase 1 and cholinesterase 2 produced in vivo (1998), Eur. J. Biochem., 258, 419-429.
[Bhanumathy 1998] Bhanumathy, C.D.; Rao, R.V.; Balasubramanian, A.S. Serum butyrylcholinesterase of non-human primate shows amine sensitive aryl acyl amidase and metallopeptidase activities and characteristics similar to those of the human serum enzyme (1998), Indian J. Biochem. Biophys., 35, 148-156.
[Boeck 2002] Boeck, A.T.; Schopfer, L.M.; Lockridge, O. DNA sequence of butyrylcholinesterase from the rat: expression of the protein and characterization of the properties of rat butyrylcholinesterase (2002), Biochem. Pharmacol., 63, 2101-2110.
[Platteborze 2000] Platteborze, P.L.; Broomfield, C.A. Expression of biologically active human butyrylcholinesterase in the cabbage looper (Trichoplusia ni) (2000), Biotechnol. Appl. Biochem., 31, 225-229.
[Nachon 2002] Nachon, F.; Nicolet, Y.; Viguie, N.; Masson, P.; Fontecilla-Camps, J.C.; Lockridge, O. Engineering of a monomeric and low-glycosylated form of human butyrylcholinesterase: expression, purification, characterization and crystallization (2002), Eur. J. Biochem., 269, 630-637.
[Altamirano 2000] Altamirano, C.V.; Bartels, C.F.; Lockridge, O. The butyrylcholinesterase K-variant shows similar cellular protein turnover and quaternary interaction to the wild-type enzyme (2000), J. Neurochem., 74, 869-877.
[Cengiz 2002] Cengiz, D.; Cokugras, A.N.; Tezcan, E.F. A new perspective on thermal inactivation kinetics of human serum butyrylcholinesterase (2002), J. Protein Chem., 21, 145-149.
[Garcia-Ayllon 2001] Garcia-Ayllon, M.S.; Saez-Valero, J.; Munoz-Delgado, E.; Vidal, C.J. Identification of hybrid cholinesterase forms consisting of acetyl- and butyrylcholinesterase subunits in human glioma (2001), Neuroscience, 107, 199-208.
[Yildiz 2004] Yildiz, O.; Bodur, E.; Cokugras, A.N.; Ozer, N. Partial purification and characterization of soluble isoform of butyrylcholinesterase from rat intestine (2004), Protein J., 23, 143-151.
[Petroianu 2006] Petroianu, G.A.; Nurulain, S.M.; Arafat, K.; Rajan, S.; Hasan, M.Y. Effect of pyridostigmine, pralidoxime and their combination on survival and cholinesterase activity in rats exposed to the organophosphate paraoxon (2006), Arch. Toxicol., 80, 777-84.
[Martinez-Moreno 2006] Martinez-Moreno, P.; Nieto-Ceron, S.; Torres-Lanzas, J.; Ruiz-Espejo, F.; Tovar-Zapata, I.; Martinez-Hernandez, P.; Rodriguez-Lopez, J.N.; Vidal, C.J.; Cabezas-Herrera, J. Cholinesterase activity of human lung tumours varies according to their histological classification (2006), Carcinogenesis, 27, 429-436.
[Saxena 2005] Saxena, A.; Sun, W.; Luo, C.; Doctor, B.P. Human serum butyrylcholinesterase: In vitro and in vivo stability, pharmacokinetics, and safety in mice (2005), Chem. Biol. Interact., 157-158, 199-203.
[Darvesh 2006] Darvesh, S.; McDonald, R.S.; Darvesh, K.V.; Mataija, D.; Mothana, S.; Cook, H.; Carneiro, K.M.; Richard, N.; Walsh, R.; Martin, E. On the active site for hydrolysis of aryl amides and choline esters by human cholinesterases (2006), Bioorg. Med. Chem., 14, 4586-4599.
[Ngamelue 2007] Ngamelue, M.N.; Homma, K.; Lockridge, O.; Asojo, O.A. Crystallization and X-ray structure of full-length recombinant human butyrylcholinesterase (2007), Acta Crystallogr. Sect. F, 63, 723-727.
[Masson 2007] Masson, P.; Froment, M.; Gillon, E.; Nachon, F.; Darvesh, S.; Schopfer, L.M. Kinetic analysis of butyrylcholinesterase-catalyzed hydrolysis of acetanilides (2007), Biochim. Biophys. Acta, 1774, 1139-1147.
[Montenegro 2008] Montenegro, M.F.; Moral-Naranjo, M.T.; de la Cadena, M.P.; Campoy, F.J.; Munoz-Delgado, E.; Vidal, C.J. Human butyrylcholinesterase components differ in aryl acylamidase activity (2008), Biol. Chem., 389, 425-432.
[Gagnaire 2008] Gagnaire, B.; Geffard, O.; Xuereb, B.; Margoum, C.; Garric, J. Cholinesterase activities as potential biomarkers: Characterization in two freshwater snails, Potamopyrgus antipodarum (Mollusca, Hydrobiidae, Smith 1889) and Valvata piscinalis (Mollusca, Valvatidae, Mueller 1774) (2008), Chemosphere, 71, 553-560.
[Boopathy 2007] Boopathy, R.; Rajesh, R.V.; Darvesh, S.; Layer, P.G. Human serum cholinesterase from liver pathological samples exhibit highly elevated aryl acylamidase activity (2007), Clin. Chim. Acta, 380, 151-156.
[Caselli 2006b] Caselli, F.; Gastaldi, L.; Gambi, N.; Fabbri, E. In vitro characterization of cholinesterases in the earthworm Eisenia andrei (2006), Comp. Biochem. Physiol. C, 143C, 416-421.
[Rozengart 2007] Rozengart, E.V.; Basova, N.E.; Suvorov, A.A. How thionphosphonates inhibit activity of different cholinesterases (2007), J. Evol. Biochem. Physiol., 43, 164-173.
[Jung 2007] Jung, J.H.; Addison, R.F.; Shim, W.J. Characterization of cholinesterases in marbled sole, Limanda yokohamae, and their inhibition in vitro by the fungicide iprobenfos (2007), Mar. Environ. Res., 63, 471-478.
[Groner 2007] Groner, E.; Ashani, Y.; Schorer-Apelbaum, D.; Sterling, J.; Herzig, Y.; Weinstock, M. The kinetics of inhibition of human acetylcholinesterase and butyrylcholinesterase by two series of novel carbamates (2007), Mol. Pharmacol., 71, 1610-1617.
[Bartling 2007] Bartling, A.; Worek, F.; Szinicz, L.; Thiermann, H. Enzyme-kinetic investigation of different sarin analogues reacting with human acetylcholinesterase and butyrylcholinesterase (2007), Toxicology, 233, 166-172.
[Zdrazilova 2006] Zdrazilova, P.; Stepankova, S.; Komersova, A.; Vranova, M.; Komers, K.; Cegan, A. Kinetics of 13 new cholinesterase inhibitors (2006), Z. Naturforsch. C, 61, 611-617.
[Chiou 2008] Chiou, S.Y.; Wu, Y.G.; Lin, G. Activation mechanisms of butyrylcholinesterase by 2,4,6-trinitrotoluene, 3,3-dimethylbutyl-N-n-butylcarbamate, and 2-trimethylsilyl-ethyl-N-n-butylcarbamate (2008), Appl. Biochem. Biotechnol., 150, 337-344.
[Bosak 2008] Bosak, A.; Gazic, I.; Vinkovic, V.; Kovarik, Z. Amino acid residues involved in stereoselective inhibition of cholinesterases with bambuterol (2008), Arch. Biochem. Biophys., 471, 72-76.
[Bromberg 2008] Bromberg, A.; Marx, S.; Frishman, G. Kinetic study of the thermal inactivation of cholinesterase enzymes immobilized in solid matrices (2008), Biochim. Biophys. Acta, 1784, 961-966.
[Decker 2008] Decker, M.; Kraus, B.; Heilmann, J. Design, synthesis and pharmacological evaluation of hybrid molecules out of quinazolinimines and lipoic acid lead to highly potent and selective butyrylcholinesterase inhibitors with antioxidant properties (2008), Bioorg. Med. Chem., 16, 4252-4261.
[Sperling 2008] Sperling, L.E.; Steinert, G.; Boutter, J.; Landgraf, D.; Hescheler, J.; Pollet, D.; Layer, P.G. Characterisation of cholinesterase expression during murine embryonic stem cell differentiation (2008), Chem. Biol. Interact., 175, 156-160.
[Massoulie 2008] Massoulie, J.; Perrier, N.; Noureddine, H.; Liang, D.; Bon, S. Old and new questions about cholinesterases (2008), Chem. Biol. Interact., 175, 30-44.
[Calic 2008] Calic, M.; Bosak, A.; Kuca, K.; Kovarik, Z. Interactions of butane, but-2-ene or xylene-like linked bispyridinium para-aldoximes with native and tabun-inhibited human cholinesterases (2008), Chem. Biol. Interact., 175, 305-308.
[Geyer 2008] Geyer, B.C.; Woods, R.R.; Mor, T.S. Increased organophosphate scavenging in a butyrylcholinesterase mutant (2008), Chem. Biol. Interact., 175, 376-379.
[Li 2008] Li, H.; Tong, L.; Schopfer, L.M.; Masson, P.; Lockridge, O. Fast affinity purification coupled with mass spectrometry for identifying organophosphate labeled plasma butyrylcholinesterase (2008), Chem. Biol. Interact., 175, 68-72.
[Gao 2008] Gao, Y.; LaFleur, D.; Shah, R.; Zhao, Q.; Singh, M.; Brimijoin, S. An albumin-butyrylcholinesterase for cocaine toxicity and addiction: catalytic and pharmacokinetic properties (2008), Chem. Biol. Interact., 175, 83-87.
[Grigoryan 2008b] Grigoryan, H.A.; Hambardzumyan, A.A.; Mkrtchyan, M.V.; Topuzyan, V.O.; Halebyan, G.P.; Asatryan, R.S. alpha,beta -Dehydrophenylalanine choline esters, a new class of reversible inhibitors of human acetylcholinesterase and butyrylcholinesterase (2008), Chem. -Biol. Interact., 171, 108-116.
[Stojanov 2009] Stojanov, M.D.; Jovicic, D.M.; Djuric, S.P.; Konjevic, M.M.; Todorovic, Z.M.; Prostran, M.S. Butyrylcholinesterase activity and mortality risk in hemodialysis patients: comparison to hsCRP and albumin (2009), Clin. Biochem., 42, 22-26.
[Loizzo 2008] Loizzo, M.R.; Tundis, R.; Menichini, F.; Menichini, F. Natural products and their derivatives as cholinesterase inhibitors in the treatment of neurodegenerative disorders: an update (2008), Curr. Med. Chem., 15, 1209-1228.
[Rodriguez-Fuentes 2008] Rodriguez-Fuentes, G.; Armstrong, J.; Schlenk, D. Characterization of muscle cholinesterases from two demersal flatfish collected near a municipal wastewater outfall in Southern California (2008), Ecotoxicol. Environ. Saf., 69, 466-471.
[Belluti 2008] Belluti, F.; Piazzi, L.; Bisi, A.; Gobbi, S.; Bartolini, M.; Cavalli, A.; Valenti, P.; Rampa, A. Design, synthesis, and evaluation of benzophenone derivatives as novel acetylcholinesterase inhibitors (2008), Eur. J. Med. Chem., 44, 1341-1348.
[Jia 2008] Jia, P.; Sheng, R.; Zhang, J.; Fang, L.; He, Q.; Yang, B.; Hu, Y. Design, synthesis and evaluation of galanthamine derivatives as acetylcholinesterase inhibitors (2008), Eur. J. Med. Chem., 44, 772-784.
[Liang 2009] Liang, D.; Blouet, J.P.; Borrega, F.; Bon, S.; Massoulie, J. Respective roles of the catalytic domains and C-terminal tail peptides in the oligomerization and secretory trafficking of human acetylcholinesterase and butyrylcholinesterase (2009), FEBS J., 276, 94-108.
[Ahmad 2008] Ahmad, I.; Fatima, I. Butyrylcholinesterase, lipoxygenase inhibiting and antifungal alkaloids from Isatis tinctoria (2008), J. Enzyme Inhib. Med. Chem., 23, 313-316.
[Ahmed 2008] Ahmed, M.; Batista, J.; Rocha, T.; Mazzanti, C.M.; Hassan, W.; Morsch, V.M.; Loro, V.L.; Thome, G.; Schetinger, M.R. Comparative study of the inhibitory effect of antidepressants on cholinesterase activity in Bungarus sindanus (krait) venom, human serum and rat striatum (2008), J. Enzyme Inhib. Med. Chem., 23, 912-917.
[Al-Aboudi 2008] Al-Aboudi, A.; Odeh, H.; Khalid, A.; Naz, Q.; Choudhary, M.I. Butyrylcholinesterase inhibitory activity of testosterone and some of its metabolites (2008), J. Enzyme Inhib. Med. Chem., 24, 553-558.
[Rozengart 2008] Rozengart, E.V.; Basova, N.E. Thiosubstrates of cholinesterases of different origin (2008), J. Evol. Biochem. Physiol., 44, 12-23.
[Podoly 2008] Podoly, E.; Bruck, T.; Diamant, S.; Melamed-Book, N.; Weiss, A.; Huang, Y.; Livnah, O.; Langermann, S.; Wilgus, H.; Soreq, H. Human recombinant butyrylcholinesterase purified from the milk of transgenic goats interacts with beta-amyloid fibrils and suppresses their formation in vitro (2008), Neurodegener. Dis., 5, 232-236.
[Tasker 2008] Tasker, A.; Ballard, C.G.; Joachim, C.; Warden, D.R.; Okello, E.J.; Perry, R.H.; Khan, N.; Smith, A.D.; Lehmann, D.J.; Perry, E.K. Butyrylcholinesterase K variant associated with higher enzyme activity in the temporal cortex of elderly patients (2008), Neurosci. Lett., 442, 297-299.
[Mikami 2008] Mikami, L.R.; Wieseler, S.; Souza, R.L.; Schopfer, L.M.; Nachon, F.; Lockridge, O.; Chautard-Freire-Maia, E.A. Five new naturally occurring mutations of the BCHE gene and frequencies of 12 butyrylcholinesterase alleles in a Brazilian population (2008), Pharmacogenet. Genomics, 18, 213-218.
[Saxena 2008] Saxena, A.; Luo, C.; Doctor, B.P. Developing procedures for the large-scale purification of human serum butyrylcholinesterase (2008), Protein Expr. Purif., 61, 191-196.
[Kolarich 2008] Kolarich, D.; Weber, A.; Pabst, M.; Stadlmann, J.; Teschner, W.; Ehrlich, H.; Schwarz, H.P.; Altmann, F. Glycoproteomic characterization of butyrylcholinesterase from human plasma (2008), Proteomics, 8, 254-263.
[Worek 2008] Worek, F.; Aurbek, N.; Wetherell, J.; Pearce, P.; Mann, T.; Thiermann, H. Inhibition, reactivation and aging kinetics of highly toxic organophosphorus compounds: Pig versus minipig acetylcholinesterase (2008), Toxicology, 244, 35-41.
[Orhan 2008a] Orhan, I.; Kartal, M.; Tosun, F.; Sener, B. Screening of various phenolic acids and flavonoid derivatives for their anticholinesterase potential (2008), Z. Naturforsch. C, 62, 829-832.
[Orhan 2008b] Orhan, I.; Tosun, F.; Sener, B. Coumarin, anthroquinone and stilbene derivatives with anticholinesterase activity (2008), Z. Naturforsch. C, 63, 366-370.
[Orhan 2008c] Orhan, I.; Kartal, M.; Kan, Y.; Sener, B. Activity of essential oils and individual components against acetyl- and butyrylcholinesterase (2008), Z. Naturforsch. C, 63, 547-553.
[Debord 2009] Debord, J.; Harel, M.; Verneuil, B.; Bollinger, J.; Dantoine, T. Microcalorimetric study of the inhibition of butyrylcholinesterase by paraoxon (2009), Anal. Biochem., 389, 97-101.
[Jung 2009] Jung, H.A.; Lee, E.J.; Kim, J.S.; Kang, S.S.; Lee, J.H.; Min, B.S.; Choi, J.S. Cholinesterase and BACE1 inhibitory diterpenoids from Aralia cordata (2009), Arch. Pharm. Res., 32, 1399-1408.
[Jung 2010] Jung, H.A.; Jung, Y.J.; Hyun, S.K.; Min, B.S.; Kim, D.W.; Jung, J.H.; Choi, J.S. Selective cholinesterase inhibitory activities of a new monoterpene diglycoside and other constituents from Nelumbo nucifera stamens (2010), Biol. Pharm. Bull., 33, 267-272.
[Musilek 2010] Musilek, K.; Komloova, M.; Zavadova, V.; Holas, O.; Hrabinova, M.; Pohanka, M.; Dohnal, V.; Nachon, F.; Dolezal, M.; Kuca, K.; Jung, Y.S. Preparation and in vitro screening of symmetrical bispyridinium cholinesterase inhibitors bearing different connecting linkage-initial study for Myasthenia gravis implications (2010), Bioorg. Med. Chem. Lett., 20, 1763-1766.
[Dillon 2010] Dillon, G.P.; Gaynor, J.M.; Khan, D.; Carolan, C.G.; Ryder, S.A.; Marquez, J.F.; Reidy, S.; Gilmer, J.F. Isosorbide-based cholinesterase inhibitors; replacement of 5-ester groups leading to increased stability (2010), Bioorg. Med. Chem., 18, 1045-1053.
[Katalinic 2010] Katalinic, M.; Rusak, G.; Domacinovic Barovic, J.; Sinko, G.; Jelic, D.; Antolovic, R.; Kovarik, Z. Structural aspects of flavonoids as inhibitors of human butyrylcholinesterase (2010), Eur. J. Med. Chem., 45, 186-192.
[Menichini 2009] Menichini, F.; Tundis, R.; Loizzo, M.; Bonesi, M.; Marrelli, M.; Statti, G.; Menichini, F.; Conforti, F. Acetylcholinesterase and butyrylcholinesterase inhibition of ethanolic extract and monoterpenes from Pimpinella anisoides V Brig. (Apiaceae) (2009), Fitoterapia, 80, 297-300.
[Orhan 2009] Orhan, I.; Senol, F.; Kartal, M.; Dvorska, M.; Zemlicka, M.; Smejkal, K.; Mokry, P. Cholinesterase inhibitory effects of the extracts and compounds of Maclura pomifera (Rafin.) Schneider (2009), Food Chem. Toxicol., 47, 1747-1751.
[Frasco 2008] Frasco, M.; Fournier, D.; Carvalho, F.; Guilhermino, L. Does mercury interact with the inhibitory effect of dichlorvos on Palaemon serratus (Crustacea: Decapoda) cholinesterase? (2008), Sci. Total Environ., 404, 88-93.
[Shenouda 2009] Shenouda, J.; Green, P.; Sultatos, L. An evaluation of the inhibition of human butyrylcholinesterase and acetylcholinesterase by the organophosphate chlorpyrifos oxon (2009), Toxicol. Appl. Pharmacol., 241, 135-142.
[Umar 2010] Umar, R.; Hassan, S.; Ndukwe, O. Butyrylcholinesterase activity in Nigerian type 2 diabetics with and without metabolic syndrome (2010), Afr. J. Biotechnol., 9, 4110-4113.
[Nachon 2011] Nachon, F.; Carletti, E.; Wandhammer, M.; Nicolet, Y.; Schopfer, L.; Masson, P.; Lockridge, O. X-ray crystallographic snapshots of reaction intermediates in the G117H mutant of human butyrylcholinesterase, a nerve agent target engineered into a catalytic bioscavenger (2011), Biochem. J., 434, 73-82.
[Chuiko 2011] Chuiko, G.; Lapkina, L.; Podgornaya, V. Substrate-inhibitory analysis of the cholinesterase in the freshwater oligochaete Lumbriculus variegatus (O.F. Mueller, 1773; Lumbriculidae, Oligochaeta) (2011), Biochem. Syst. Ecol., 39, 169-174.
[Frasco 2010] Frasco, M.F.; Erzen, I.; Stojan, J.; Guilhermino, L. Localization and properties of cholinesterases in the common prawn (Palaemon serratus): A kinetic-histochemical study (2010), Biol. Bull., 218, 1-5.
[Schulze 2010] Schulze, M.; Siol, O.; Decker, M.; Lehmann, J. Bivalent 5,8,9,13b-tetrahydro-6H-isoquino[1,2-a]isoquinolines and -isoquinolinium salts: Novel heterocyclic templates for butyrylcholinesterase inhibitors (2010), Bioorg. Med. Chem. Lett., 20, 2946-2949.
[Yu 2010] Yu, L.; Cao, R.; Yi, W.; Yan, Q.; Chen, Z.; Ma, L.; Peng, W.; Song, H. Synthesis of 4-[(diethylamino)methyl]-phenol derivatives as novel cholinesterase inhibitors with selectivity towards butyrylcholinesterase (2010), Bioorg. Med. Chem. Lett., 20, 3254-3258.
[Xue 2011] Xue, L.; Ko, M.; Tong, M.; Yang, W.; Hou, S.; Fang, L.; Liu, J.; Zheng, F.; Woods, J.; Tai, H.; Zhan, C. Design, preparation, and characterization of high-activity mutants of human butyrylcholinesterase specific for detoxification of cocaine (2011), Mol. Pharmacol., 79, 290-297.
[Nachon 2013] Nachon, F.; Carletti, E.; Ronco, C.; Trovaslet, M.; Nicolet, Y.; Jean, L.; Renard, P.Y. Crystal structures of human cholinesterases in complex with huprine W and tacrine: elements of specificity for anti-Alzheimers drugs targeting acetyl- and butyryl-cholinesterase (2013), Biochem. J., 453, 393-399.
[Masson 2012] Masson, P. Time-dependent kinetic complexities in cholinesterase-catalyzed reactions (2012), Biochemistry, 77, 1147-1161.
[Saxena 2018] Saxena, A.; Belinskaya, T.; Schopfer, L.M.; Lockridge, O. Characterization of butyrylcholinesterase from porcine milk (2018), Arch. Biochem. Biophys., 652, 38-49 .
[Hagstrom 2017] Hagstrom, D.; Hirokawa, H.; Zhang, L.; Radic, Z.; Taylor, P.; Collins, E.S. Planarian cholinesterase in vitro characterization of an evolutionarily ancient enzyme to study organophosphorus pesticide toxicity and reactivation (2017), Arch. Toxicol., 91, 2837-2847 .
[Hagstrom 2018] Hagstrom, D.; Zhang, S.; Ho, A.; Tsai, E.S.; Radic, Z.; Jahromi, A.; Kaj, K.J.; He, Y.; Taylor, P.; Collins, E.S. Planarian cholinesterase molecular and functional characterization of an evolutionarily ancient enzyme to study organophosphorus pesticide toxicity (2018), Arch. Toxicol., 92, 1161-1176 .
[Alkanaimsh 2019] Alkanaimsh, S.; Corbin, J.; Kailemia, M.; Karuppanan, K.; Rodriguez, R.; Lebrilla, C.; McDonald, K.; Nandi, S. Purification and site-specific N-glycosylation analysis of human recombinant butyrylcholinesterase from Nicotiana benthamiana (2019), Biochem. Eng. J., 142, 58-67 .
[Pope 2015] Pope, C.; Uchea, C.; Flynn, N.; Poindexter, K.; Geng, L.; Brimijoin, W.S.; Hartson, S.; Ranjan, A.; Ramsey, J.D.; Liu, J. In vitro characterization of cationic copolymer-complexed recombinant human butyrylcholinesterase (2015), Biochem. Pharmacol., 98, 531-539 .
[Wieckowska 2015] Wieckowska, A.; Wieckowski, K.; Bajda, M.; Brus, B.; Salat, K.; Czerwinska, P.; Gobec, S.; Filipek, B.; Malawska, B. Synthesis of new N-benzylpiperidine derivatives as cholinesterase inhibitors with beta-amyloid anti-aggregation properties and beneficial effects on memory in vivo (2015), Bioorg. Med. Chem., 23, 2445-2457 .
[Corbin 2018] Corbin, J.M.; Kailemia, M.J.; Cadieux, C.L.; Alkanaimsh, S.; Karuppanan, K.; Rodriguez, R.L.; Lebrilla, C.B.; Cerasoli, D.M.; McDonald, K.A.; Nandi, S. Purification, characterization, and N-glycosylation of recombinant butyrylcholinesterase from transgenic rice cell suspension cultures (2018), Biotechnol. Bioeng., 115, 1301-1310 .
[Dafferner 2017] Dafferner, A.J.; Lushchekina, S.; Masson, P.; Xiao, G.; Schopfer, L.M.; Lockridge, O. Characterization of butyrylcholinesterase in bovine serum (2017), Chem. Biol. Interact., 266, 17-27 .
[Kim 2018] Kim, K.; Yao, J.; Jin, Z.; Zheng, F.; Zhan, C.G. Kinetic characterization of cholinesterases and a therapeutically valuable cocaine hydrolase for their catalytic activities against heroin and its metabolite 6-monoacetylmorphine (2018), Chem. Biol. Interact., 293, 107-114 .
[Macdonald 2017] Macdonald, I.R.; Maxwell, S.P.; Reid, G.A.; Cash, M.K.; DeBay, D.R.; Darvesh, S. Quantification of butyrylcholinesterase activity as a sensitive and specific biomarker of Alzheimers disease (2017), J. Alzheimers Dis., 58, 491-505 .
[Lockridge 2018] Lockridge, O.; David, E.; Schopfer, L.M.; Masson, P.; Brazzolotto, X.; Nachon, F. Purification of recombinant human butyrylcholinesterase on Hupresin? (2018), J. Chromatogr. B, 1102-1103, 109-115 .
[Lee 2018] Lee, J.Y. Comparison of efficiency of purification (from human plasma) of a nerve agent adduct of butyrylcholinesterase between the affinity gel method and immunomagnetic separation (2018), J. Chromatogr. Sci., 56, 248-253 .
[Rozengart 2017] Rozengart, E.; Yagodina, O.; Basova, N.; Saakov, V. Substrate-inhibitor specificity of cholinesterase and monoamine oxydase from optic ganglia of the pacific squid Todarodes pacificus and commander squid Berryteuthis magister (2017), J. Evol. Biochem. Physiol., 53, 111-122 .
[Kosak 2018] Kosak, U.; Brus, B.; Knez, D.; Zakelj, S.; Trontelj, J.; Pislar, A.; Sink, R.; Jukic, M.; Zivin, M.; Podkowa, A.; Nachon, F.; Brazzolotto, X.; Stojan, J.; Kos, J.; Coquelle, N.; Salat, K.; Colletier, J.P.; Gobec, S. The magic of crystal structure-based inhibitor optimization development of a butyrylcholinesterase inhibitor with picomolar affinity and in vivo activity (2018), J. Med. Chem., 61, 119-139 .